Roles and modulations of toll-interacting protein (Tollip) in acute and chronic inflammation
Toll-Interacting Protein in Resolving and Non-Resolving Inflammation. Elizabeth J. A. Kowalski, et al. Front Immunol. 2017;8:511. PMC5418219, F2

Potential roles and modulations of toll-interacting protein (Tollip) in acute and chronic inflammation. Under strong and acute inflammatory conditions, cell membrane-localized Tollip serves as a negative inhibitor for nuclear factor κ of activated B cells (NFκB) signaling pathway, facilitates the resolution of inflammation, and clearance of cellular debris as well as excessive lipids. However, under low-grade inflammatory conditions, Tollip undergoes translocation from cellular membrane to mitochondria. Dislocated Tollip loses its homeostatic function, fails to facilitate lysosome fusion. Instead, mitochondrial Tollip may facilitate non-resolving low-grade inflammation.

Candidate Homo sapiens genes, from OCR of the figure and alias matching: TLR4, TOLLIP, IRAK2, IRAK4
